Regulator: GAS6 (growth arrest specific 6)
Species: Homo sapiens
Database: CollecTRI2
Regulator class: other regulator or complex
Content: signed links from curated resources and from text mining of abstracts (ExTRI2); counts in brackets are statements of an increase or a decrease

Activated targets (1):
- AXL (AXL receptor tyrosine kinase): GOA

Repressed targets (1):
- CDKN1B (cyclin dependent kinase inhibitor 1B): GOA
